# beta-lactamase class D OXA-61
KEGG ortholog K19210
Symbol: blaOXA-61
EC: 3.5.2.6

Pathways:
  beta-Lactam resistance (map01501)

Functional classification:
  KEGG Orthology (KO) > Brite Hierarchies > Protein families: signaling and cellular processes > Antimicrobial resistance genes
  Enzymes > 3. Hydrolases > 3.5  Acting on carbon-nitrogen bonds, other than peptide bonds > 3.5.2  In cyclic amides > 3.5.2.6  beta-lactamase
  Antimicrobial resistance genes > Gene variants > beta-Lactamase genes > Class D [MT]
  Antimicrobial resistance: KEGG signatures [br01600.html] > Signature KOs for antimicrobial resistance

Cross-references:
  COG: COG2602
  GO: 0008800 0008658

References:
  Alfredson DA and Korolik V. Isolation and expression of a novel molecular class D beta-lactamase, OXA-61, from Campylobacter jejuni. Antimicrob Agents Chemother 49:2515-8 (2005) doi:10.1128/AAC.49.6.2515-2518.2005
